Data on one enzyme class from the literature (BRENDA)
Reaction: L-glutamate + 2-oxoglutarate + O2 = (3R)-3-hydroxy-L-glutamate + succinate + CO2

Obermaier, S.; Mueller, M. Ibotenic acid biosynthesis in the fly agaric is initiated by glutamate hydroxylation (2020), Angew. Chem. Int. Ed. Engl., 59, 12432-12435 .
Organisms: Amanita muscaria, Amanita muscaria Koide BX008
Substrates and products: L-glutamate + 2-oxoglutarate + O2 -> (3R)-3-hydroxy-L-glutamate + succinate + CO2 [Amanita muscaria, Amanita muscaria Koide BX008]
Function: physiological function (enzyme catalyze the initial step of ibotenic acid formation) [Amanita muscaria]
Cloning: expression in Escherichia coli [Amanita muscaria]

Enzyme: EC 1.14.11.76: L-glutamate 3(R)-hydroxylase.
Class: Oxidoreductases > Acting on paired donors, with incorporation or reduction of molecular oxygen > With 2-oxoglutarate as one donor, and incorporation of one atom of oxygen into each donor
Synonyms: iboH, M378DRAFT_172437
MetaCyc pathways: ibotenate and muscimol biosynthesis
Obermaier 2020, Protein: iboH (A0A0C2SRU5) [Amanita muscaria, Amanita muscaria Koide BX008]
Obermaier 2020, Names used: iboH [Amanita muscaria]; M378DRAFT_172437 [Amanita muscaria]